MNXR111450: (8E)-9-[(1E,3Z,6Z)-nona-1,3,6-trien-1-yloxy]non-8-enoate synthase

Reaction: (9S)-hydroperoxy-(10E,12Z,15Z)-octadecatrienoate (MNXM2302) = colnelenate (MNXM5101) + H2O (WATER)
Mass and charge balanced.
Compounds:
- (9S)-hydroperoxy-(10E,12Z,15Z)-octadecatrienoate (MNXM2302; chebi:60962), C18H29O4, charge -1, SMILES CC/C=C\C/C=C\C=C\[C@H](CCCCCCCC(=O)[O-])OO
- colnelenate (MNXM5101; chebi:60960), C18H27O3, charge -1, SMILES CC/C=C\C/C=C\C=C\O/C=C/CCCCCCC(=O)[O-]
- H2O (WATER; mnx:WATER), H2O, charge 0, SMILES [H]O[H]
EC numbers: 4.2.1.121 (colneleate synthase)

The same reaction in each source database:
- KEGG R07867 ((8E)-9-[(1E,3Z,6Z)-nona-1,3,6-trien-1-yloxy]non-8-enoate synthase): 9(S)-HPOT <=> Colnelenic acid + H2O
- MetaCyc RXN-8498: 9(S)-HpOTre => colnelenate + H2O
- Rhea 28178: (9S)-hydroperoxy-(10E,12Z,15Z)-octadecatrienoate = colnelenate + H2O
- ModelSEED rxn07657 ((8E)-9-[(1E,3Z,6Z)-nona-1,3,6-trien-1-yloxy]non-8-enoate synthase; R07867): 9(S)-HPOT = H2O + Colnelenic acid
